Curated chemical-gene interactions, Comparative Toxicogenomics Database (part 9 of 20)
Organism: Mus musculus

- PPARA protein promotes the reaction [the compound results in increased expression of HP mRNA] (PMID 19850644)
- [Dibutyl Phthalate co-treated with the compound co-treated with butylbenzyl phthalate] results in increased expression of HPGD mRNA (PMID 38995844)
- [Dibutyl Phthalate co-treated with the compound co-treated with butylbenzyl phthalate] results in increased expression of HPGD protein (PMID 38995844)
- PPARA protein promotes the reaction [the compound results in increased expression of HPRT1 mRNA] (PMID 19850644)
- [Tetrachlorodibenzodioxin co-treated with 2,4,5,2',4',5'-hexachlorobiphenyl co-treated with the compound co-treated with bisphenol A co-treated with Dietary Fats co-treated with Dietary Sucrose] results in decreased expression of HSD11B1 mRNA (PMID 32784060)
- [Tetrachlorodibenzodioxin co-treated with 2,4,5,2',4',5'-hexachlorobiphenyl co-treated with the compound co-treated with bisphenol A] results in decreased expression of HSD11B1 mRNA (PMID 32784060)
- [diethyl phthalate co-treated with the compound co-treated with diisononyl phthalate co-treated with Dibutyl Phthalate co-treated with diisobutyl phthalate co-treated with butylbenzyl phthalate] results in decreased expression of HSD17B11 mRNA (PMID 39150890)
- PPARA protein promotes the reaction [the compound results in increased expression of HSD17B11 mRNA] (PMID 19850644)
- PPARA protein inhibits the reaction [the compound results in increased expression of HSD17B7 mRNA] (PMID 19850644)
- [Tetrachlorodibenzodioxin co-treated with 2,4,5,2',4',5'-hexachlorobiphenyl co-treated with the compound co-treated with bisphenol A] results in decreased expression of HSD17B7 mRNA (PMID 28433925)
- AKT activator SC79 inhibits the reaction [the compound results in decreased expression of HSD3B mRNA] (PMID 35259346)
- AKT activator SC79 inhibits the reaction [the compound results in decreased expression of HSD3B protein] (PMID 35259346)
- icariin inhibits the reaction [the compound results in decreased expression of HSD3B protein] (PMID 35259346)
- [diethyl phthalate co-treated with the compound co-treated with Dibutyl Phthalate co-treated with diisononyl phthalate co-treated with diisobutyl phthalate co-treated with butylbenzyl phthalate] results in decreased expression of HSD3B1 mRNA (PMID 28013214)
- [dimethyl phthalate co-treated with diethyl phthalate co-treated with Dibutyl Phthalate co-treated with butylbenzyl phthalate co-treated with the compound] results in increased expression of HSD3B1 mRNA (PMID 35739735)
- icariin inhibits the reaction [the compound results in decreased expression of HSD3B1 mRNA] (PMID 31175881)
- icariin inhibits the reaction [the compound results in decreased expression of HSD3B1 protein] (PMID 31175881)
- PPARA protein promotes the reaction [the compound results in decreased expression of HSD3B2 mRNA] (PMID 19850644)
- PPARA protein promotes the reaction [the compound results in increased expression of HSD3B3 mRNA] (PMID 19850644)
- PPARA protein promotes the reaction [the compound results in decreased expression of HSD3B4 mRNA] (PMID 19850644)
- [Tetrachlorodibenzodioxin co-treated with 2,4,5,2',4',5'-hexachlorobiphenyl co-treated with the compound co-treated with bisphenol A] results in decreased expression of HSD3B7 mRNA (PMID 28433925)
- [diethyl phthalate co-treated with the compound co-treated with diisononyl phthalate co-treated with Dibutyl Phthalate co-treated with diisobutyl phthalate co-treated with butylbenzyl phthalate] affects the expression of HSDL2 mRNA (PMID 39150890)
- PPARA protein promotes the reaction [the compound results in increased expression of HSDL2 mRNA] (PMID 19850644)
- [bisphenol A co-treated with Tetrachlorodibenzodioxin co-treated with 2,4,5,2',4',5'-hexachlorobiphenyl co-treated with the compound] affects the reaction [[Dietary Fats co-treated with Sucrose] affects the expression of HSL mRNA] (PMID 25909471)
- PPARA protein affects the reaction [the compound results in increased expression of HSP90AA1 protein] (PMID 21318169)
- [bisphenol A co-treated with the compound co-treated with diethyl phthalate co-treated with diisononyl phthalate co-treated with di-n-octyl phthalate co-treated with Dibutyl Phthalate co-treated with butylbenzyl phthalate co-treated with diisodecyl phthalate] results in increased expression of HSP90B1 mRNA (PMID 37364641)
- PPARA protein promotes the reaction [the compound results in increased expression of HSPA1B mRNA] (PMID 19850644)
- [bisphenol A co-treated with the compound co-treated with diethyl phthalate co-treated with diisononyl phthalate co-treated with di-n-octyl phthalate co-treated with Dibutyl Phthalate co-treated with butylbenzyl phthalate co-treated with diisodecyl phthalate] results in increased expression of HSPA5 mRNA (PMID 37364641)
- [bisphenol A co-treated with the compound co-treated with diethyl phthalate co-treated with diisononyl phthalate co-treated with di-n-octyl phthalate co-treated with Dibutyl Phthalate co-treated with butylbenzyl phthalate co-treated with diisodecyl phthalate] results in increased expression of HSPA5 protein (PMID 37364641)
- [the compound co-treated with Dibutyl Phthalate co-treated with butylbenzyl phthalate co-treated with 4-nonylphenol co-treated with 4-tert-octylphenol] results in decreased expression of HSPA8 mRNA (PMID 30698749)
- PPARA protein promotes the reaction [the compound results in increased expression of HSPB1 mRNA] (PMID 19850644)
- [diethyl phthalate co-treated with the compound co-treated with diisononyl phthalate co-treated with Dibutyl Phthalate co-treated with diisobutyl phthalate co-treated with butylbenzyl phthalate] affects the expression of HSPB8 mRNA (PMID 39150890)
- [diethyl phthalate co-treated with the compound co-treated with diisononyl phthalate co-treated with Dibutyl Phthalate co-treated with diisobutyl phthalate co-treated with butylbenzyl phthalate] affects the expression of HSPD1 mRNA (PMID 39150890)
- PPARA protein promotes the reaction [the compound results in increased expression of HSPD1 mRNA] (PMID 19850644)
- PPARA protein promotes the reaction [the compound results in increased expression of HTATIP2 mRNA] (PMID 19850644)
- [Streptozocin co-treated with Dietary Fats co-treated with the compound] results in increased expression of HTR2C mRNA (PMID 33484791)
- [diethyl phthalate co-treated with the compound co-treated with diisononyl phthalate co-treated with Dibutyl Phthalate co-treated with diisobutyl phthalate co-treated with butylbenzyl phthalate] affects the expression of HTRA1 mRNA (PMID 39150890)
- [Streptozocin co-treated with the compound] results in decreased expression of IAPP mRNA (PMID 31606821)
- PPARA protein inhibits the reaction [the compound results in decreased expression of ID1 mRNA] (PMID 19850644)
- PPARA protein promotes the reaction [the compound results in decreased expression of ID2 mRNA] (PMID 19850644)
- [Tetrachlorodibenzodioxin co-treated with 2,4,5,2',4',5'-hexachlorobiphenyl co-treated with the compound co-treated with bisphenol A] results in decreased expression of ID2 mRNA (PMID 28433925)
- PPARA protein inhibits the reaction [the compound results in decreased expression of ID3 mRNA] (PMID 19850644)
- [diethyl phthalate co-treated with the compound co-treated with diisononyl phthalate co-treated with Dibutyl Phthalate co-treated with diisobutyl phthalate co-treated with butylbenzyl phthalate] affects the expression of IDH3A mRNA (PMID 39150890)
- [Tetrachlorodibenzodioxin co-treated with 2,4,5,2',4',5'-hexachlorobiphenyl co-treated with the compound co-treated with bisphenol A] results in decreased expression of IDI1 mRNA (PMID 28433925)
- [diethyl phthalate co-treated with the compound co-treated with diisononyl phthalate co-treated with Dibutyl Phthalate co-treated with diisobutyl phthalate co-treated with butylbenzyl phthalate] affects the expression of IDI1-PS1 mRNA (PMID 39150890)
- [diethyl phthalate co-treated with the compound co-treated with diisononyl phthalate co-treated with Dibutyl Phthalate co-treated with diisobutyl phthalate co-treated with butylbenzyl phthalate] affects the expression of IER2 mRNA (PMID 39150890)
- PPARA protein promotes the reaction [the compound results in decreased expression of IER2 mRNA] (PMID 19850644)
- PPARA protein promotes the reaction [the compound results in increased expression of IFI27L2B mRNA] (PMID 19850644)
- [Streptozocin co-treated with the compound] results in increased expression of IFI27L2B mRNA (PMID 31606821)
- PPARA protein promotes the reaction [the compound results in increased expression of IFITM2 mRNA] (PMID 19850644)
- PPARA protein promotes the reaction [the compound results in increased expression of IFNAR2 mRNA] (PMID 19850644)
- the compound affects the reaction [[Lipopolysaccharides co-treated with IFNG protein] results in increased expression of TNF mRNA] (PMID 29718165)
- [the compound affects the susceptibility to [Lipopolysaccharides co-treated with IFNG protein]] which results in decreased expression of SCARB1 mRNA (PMID 29718165)
- [the compound affects the susceptibility to [Lipopolysaccharides co-treated with IFNG protein]] which results in decreased expression of SCARB2 mRNA (PMID 29718165)
- the compound inhibits the reaction [[Lipopolysaccharides co-treated with IFNG protein] results in increased expression of IL1B mRNA] (PMID 29718165)
- the compound inhibits the reaction [[Lipopolysaccharides co-treated with IFNG protein] results in increased expression of MARCO mRNA] (PMID 29718165)
- the compound inhibits the reaction [[Lipopolysaccharides co-treated with IFNG protein] results in increased expression of MMP9 mRNA] (PMID 29718165)
- the compound inhibits the reaction [[Lipopolysaccharides co-treated with IFNG protein] results in increased expression of NOS2 mRNA] (PMID 29718165)
- the compound inhibits the reaction [[Lipopolysaccharides co-treated with IFNG protein] results in increased expression of SCARB2 mRNA] (PMID 29718165)
- the compound promotes the reaction [[Lipopolysaccharides co-treated with IFNG protein] results in increased expression of IL6 mRNA] (PMID 29718165)
- [diethyl phthalate co-treated with the compound co-treated with Dibutyl Phthalate co-treated with diisobutyl phthalate co-treated with diisononyl phthalate co-treated with butylbenzyl phthalate] affects the expression of and affects the secretion of IFNG protein (PMID 38954831)
- OVAL protein promotes the reaction [the compound results in decreased expression of IFNG protein] (PMID 32884073)
- the compound promotes the reaction [Lipopolysaccharides results in increased secretion of IFNL2 protein] (PMID 37611859)
- the compound promotes the reaction [resiquimod results in increased secretion of IFNL2 protein] (PMID 37611859)
- [Streptozocin co-treated with Dietary Fats co-treated with the compound] results in decreased expression of IGDCC4 mRNA (PMID 33484791)
- PPARA protein promotes the reaction [the compound results in decreased expression of IGF1 mRNA] (PMID 19850644)
- [the compound results in decreased methylation of IGF2R promoter] which results in increased expression of IGF2R mRNA (PMID 33424850, 33424850)
- PPARA protein inhibits the reaction [the compound results in increased expression of IGFBP1 mRNA] (PMID 19850644)
- [diethyl phthalate co-treated with the compound co-treated with Dibutyl Phthalate co-treated with diisobutyl phthalate co-treated with diisononyl phthalate co-treated with butylbenzyl phthalate] results in decreased secretion of IGFBP2 protein (PMID 38954831)
- [diethyl phthalate co-treated with the compound co-treated with diisononyl phthalate co-treated with Dibutyl Phthalate co-treated with diisobutyl phthalate co-treated with butylbenzyl phthalate] affects the expression of IGFBP5 mRNA (PMID 39150890)
- [diethyl phthalate co-treated with the compound co-treated with Dibutyl Phthalate co-treated with diisobutyl phthalate co-treated with diisononyl phthalate co-treated with butylbenzyl phthalate] results in decreased secretion of IGFBP6 protein (PMID 38954831)
- [Streptozocin co-treated with the compound] results in decreased expression of IGSF23 mRNA (PMID 31606821)
- [diethyl phthalate co-treated with the compound co-treated with diisononyl phthalate co-treated with Dibutyl Phthalate co-treated with diisobutyl phthalate co-treated with butylbenzyl phthalate] affects the expression of IGTP mRNA (PMID 39150890)
- PPARA protein promotes the reaction [the compound results in decreased expression of IKBKE mRNA] (PMID 19850644)
- [bisphenol A co-treated with the compound co-treated with Dibutyl Phthalate co-treated with butylbenzyl phthalate co-treated with diethyl phthalate co-treated with di-n-octyl phthalate co-treated with diisodecyl phthalate co-treated with diisononyl phthalate] results in decreased expression of IL10 mRNA (PMID 35739755)
- [bisphenol A co-treated with the compound co-treated with Tetrachlorodibenzodioxin co-treated with 2,4,5,2',4',5'-hexachlorobiphenyl] affects the expression of IL10 mRNA (PMID 30722647)
- [bisphenol A co-treated with the compound co-treated with Tetrachlorodibenzodioxin co-treated with 2,4,5,2',4',5'-hexachlorobiphenyl] affects the reaction [[Dietary Sucrose co-treated with Dietary Fats] affects the expression of IL10 mRNA] (PMID 30722647)
- Lycopene inhibits the reaction [the compound results in increased expression of IL10 protein] (PMID 36583613)
- [Plant Preparations co-treated with the compound] results in decreased expression of IL10 mRNA (PMID 19382104)
- Plant Preparations inhibits the reaction [the compound results in increased expression of IL10 mRNA] (PMID 19382104)
- [bisphenol A co-treated with the compound co-treated with Dibutyl Phthalate co-treated with butylbenzyl phthalate co-treated with diethyl phthalate co-treated with di-n-octyl phthalate co-treated with diisodecyl phthalate co-treated with diisononyl phthalate] results in decreased expression of IL13 mRNA (PMID 35739755)
- the compound promotes the reaction [Particulate Matter results in increased secretion of IL13 protein] (PMID 36549504)
- [diethyl phthalate co-treated with the compound co-treated with Dibutyl Phthalate co-treated with diisobutyl phthalate co-treated with diisononyl phthalate co-treated with butylbenzyl phthalate] affects the expression of and affects the secretion of IL13 protein (PMID 38954831)
- Lycopene inhibits the reaction [the compound results in increased expression of IL18 protein] (PMID 36610486)
- [the compound co-treated with Dietary Fats] results in decreased expression of IL1A mRNA (PMID 34303773)
- 4-methyl-N1-(3-phenylpropyl)benzene-1,2-diamine inhibits the reaction [the compound results in increased secretion of and results in increased cleavage of IL1B protein] (PMID 36774801)
- [bisphenol A co-treated with Tetrachlorodibenzodioxin co-treated with 2,4,5,2',4',5'-hexachlorobiphenyl co-treated with the compound] affects the reaction [[Dietary Fats co-treated with Sucrose] affects the expression of IL1B mRNA] (PMID 25909471)
- [Dietary Sucrose co-treated with Dietary Fats co-treated with bisphenol A co-treated with the compound co-treated with Tetrachlorodibenzodioxin co-treated with 2,4,5,2',4',5'-hexachlorobiphenyl] affects the expression of IL1B mRNA (PMID 30722647)
- [Dietary Sucrose co-treated with Dietary Fats co-treated with bisphenol A co-treated with the compound] results in decreased expression of IL1B mRNA (PMID 30722647)
- [the compound co-treated with OVAL protein] results in increased expression of IL1B mRNA (PMID 23148021)
- the compound results in increased secretion of and results in increased cleavage of IL1B protein (PMID 36774801)
- [diethyl phthalate co-treated with Dibutyl Phthalate co-treated with diisobutyl phthalate co-treated with the compound co-treated with butylbenzyl phthalate co-treated with diisononyl phthalate] results in increased expression of IL1B mRNA (PMID 37021957)
- Gallic Acid inhibits the reaction [the compound results in increased expression of IL1B protein] (PMID 35196152)
- Lycopene inhibits the reaction [the compound results in increased expression of IL1B mRNA] (PMID 36610486)
- Lycopene inhibits the reaction [the compound results in increased expression of IL1B protein] (PMID 36610486)
- PPARA protein promotes the reaction [the compound results in decreased expression of IL1RAP mRNA] (PMID 19850644)
- the compound promotes the reaction [OVAL protein results in increased expression of IL21] (PMID 25093321)
- SLAMF1 protein promotes the reaction [the compound results in increased secretion of IL21 protein] (PMID 31403359)
- kaempferol inhibits the reaction [the compound results in increased secretion of IL33 protein] (PMID 37545493)
- OVAL protein promotes the reaction [the compound results in increased expression of IL33 protein] (PMID 32884073)
- [bisphenol A co-treated with the compound co-treated with Dibutyl Phthalate co-treated with butylbenzyl phthalate co-treated with diethyl phthalate co-treated with di-n-octyl phthalate co-treated with diisodecyl phthalate co-treated with diisononyl phthalate] results in decreased expression of IL4 mRNA (PMID 35739755)
- the compound promotes the reaction [OVAL protein results in increased expression of IL4] (PMID 25093321)
- the compound promotes the reaction [Particulate Matter results in increased secretion of IL4 protein] (PMID 36549504)
- OVAL protein promotes the reaction [the compound results in increased expression of IL4 protein] (PMID 32884073)
- SLAMF1 protein promotes the reaction [the compound results in increased secretion of IL4 protein] (PMID 31403359)
- OVAL protein promotes the reaction [the compound results in increased expression of IL5 protein] (PMID 32884073)
- [bisphenol A co-treated with the compound co-treated with Dibutyl Phthalate co-treated with butylbenzyl phthalate co-treated with diethyl phthalate co-treated with di-n-octyl phthalate co-treated with diisodecyl phthalate co-treated with diisononyl phthalate] results in increased expression of IL6 mRNA (PMID 35739755)
- Lycopene inhibits the reaction [the compound results in increased expression of IL6 mRNA] (PMID 36583613)
- Lycopene inhibits the reaction [the compound results in increased expression of IL6 protein] (PMID 36583613)
- OVAL protein promotes the reaction [the compound results in increased expression of IL6 protein] (PMID 32884073)
- XAV939 inhibits the reaction [the compound results in increased secretion of IL6 protein] (PMID 39515621)
- PPARA protein promotes the reaction [the compound results in increased expression of IMPACT mRNA] (PMID 19850644)
- PPARA protein inhibits the reaction [the compound results in decreased expression of IMPDH2 mRNA] (PMID 19850644)
- [Streptozocin co-treated with Dietary Fats co-treated with the compound] results in decreased expression of INAVA mRNA (PMID 33484791)
- PPARA protein promotes the reaction [the compound results in decreased expression of INHBA mRNA] (PMID 19850644)
- PPARA protein promotes the reaction [the compound results in increased expression of INMT mRNA] (PMID 19850644)
- PPARA protein promotes the reaction [the compound results in decreased expression of INPP4A mRNA] (PMID 19850644)
- [diethyl phthalate co-treated with the compound co-treated with diisononyl phthalate co-treated with Dibutyl Phthalate co-treated with diisobutyl phthalate co-treated with butylbenzyl phthalate] affects the expression of INPP5J mRNA (PMID 39150890)
- the compound promotes the reaction [[INS protein co-treated with Dexamethasone co-treated with 1-Methyl-3-isobutylxanthine] results in increased abundance of Triglycerides] (PMID 22197818)
- the compound promotes the reaction [[INS protein co-treated with Dexamethasone co-treated with 1-Methyl-3-isobutylxanthine] results in increased expression of LPL mRNA] (PMID 22197818)
- the compound promotes the reaction [[INS protein co-treated with Dexamethasone co-treated with 1-Methyl-3-isobutylxanthine] results in increased expression of PPARG mRNA alternative form] (PMID 22197818)
- [Dietary Sucrose co-treated with Dietary Fats co-treated with bisphenol A co-treated with the compound co-treated with Tetrachlorodibenzodioxin co-treated with 2,4,5,2',4',5'-hexachlorobiphenyl] results in increased secretion of INS1 protein (PMID 30722647)
- the compound inhibits the reaction [Glucose results in increased secretion of INS1 protein] (PMID 35457000)
- [Streptozocin co-treated with Dietary Fats co-treated with the compound] results in increased expression of INS1 protein (PMID 33484791)
- [Streptozocin co-treated with the compound] results in decreased expression of INS1 mRNA (PMID 31606821)
- [Tetrachlorodibenzodioxin co-treated with 2,4,5,2',4',5'-hexachlorobiphenyl co-treated with the compound co-treated with bisphenol A] inhibits the reaction [Estrogens deficiency results in increased secretion of INS1 protein] (PMID 29175711)
- [the compound co-treated with Streptozocin co-treated with Dietary Fats] results in increased expression of INS2 mRNA (PMID 33484791)
- the compound inhibits the reaction [[Streptozocin co-treated with Dietary Fats] results in decreased expression of INS2 mRNA] (PMID 33484791)
- [Streptozocin co-treated with Dietary Fats co-treated with the compound] results in increased expression of INS2 protein (PMID 33484791)
- [Streptozocin co-treated with the compound] results in decreased expression of INS2 mRNA (PMID 31606821)
- [Tetrachlorodibenzodioxin co-treated with 2,4,5,2',4',5'-hexachlorobiphenyl co-treated with the compound co-treated with bisphenol A] results in decreased expression of INSIG1 mRNA (PMID 28433925)
- PPARA protein promotes the reaction [the compound results in decreased expression of INSIG2 mRNA] (PMID 19850644)
- [Tetrachlorodibenzodioxin co-treated with 2,4,5,2',4',5'-hexachlorobiphenyl co-treated with the compound co-treated with bisphenol A] results in decreased expression of INSIG2 mRNA (PMID 28433925)
- [Tetrachlorodibenzodioxin co-treated with 2,4,5,2',4',5'-hexachlorobiphenyl co-treated with the compound co-treated with bisphenol A] results in increased expression of INSR mRNA (PMID 28433925)
- [Dibutyl Phthalate co-treated with the compound co-treated with butylbenzyl phthalate] affects the expression of INTS13 protein (PMID 38995844)
- [diethyl phthalate co-treated with the compound co-treated with diisononyl phthalate co-treated with Dibutyl Phthalate co-treated with diisobutyl phthalate co-treated with butylbenzyl phthalate] affects the expression of IRF2BP2 mRNA (PMID 39150890)
- Lycopene inhibits the reaction [the compound results in increased expression of IRF3 mRNA] (PMID 36583613)
- Lycopene inhibits the reaction [the compound results in increased phosphorylation of IRF3 protein] (PMID 36583613)
- PPARA protein promotes the reaction [the compound results in decreased expression of IRF5 mRNA] (PMID 19850644)
- PPARA protein inhibits the reaction [the compound results in increased expression of IRF6 mRNA] (PMID 19850644)
- Lycopene inhibits the reaction [the compound results in increased expression of IRF7 mRNA] (PMID 36583613)
- [diethyl phthalate co-treated with the compound co-treated with diisononyl phthalate co-treated with Dibutyl Phthalate co-treated with diisobutyl phthalate co-treated with butylbenzyl phthalate] affects the expression of IRGM1 mRNA (PMID 39150890)
- [diethyl phthalate co-treated with the compound co-treated with diisononyl phthalate co-treated with Dibutyl Phthalate co-treated with diisobutyl phthalate co-treated with butylbenzyl phthalate] affects the expression of IRGM2 mRNA (PMID 39150890)
- [diethyl phthalate co-treated with the compound co-treated with diisononyl phthalate co-treated with Dibutyl Phthalate co-treated with diisobutyl phthalate co-treated with butylbenzyl phthalate] affects the expression of IRGQ mRNA (PMID 39150890)
- the compound promotes the reaction [Dietary Fats results in decreased expression of IRS1 mRNA] (PMID 34303773)
- the compound promotes the reaction [[Streptozocin co-treated with Dietary Fats] results in increased phosphorylation of IRS1 protein] (PMID 33484791)
- the compound promotes the reaction [Streptozocin results in increased phosphorylation of and results in decreased expression of IRS1 protein] (PMID 31606821)
- [Tetrachlorodibenzodioxin co-treated with 2,4,5,2',4',5'-hexachlorobiphenyl co-treated with the compound co-treated with bisphenol A] results in decreased expression of IRS1 mRNA (PMID 28433925)
- [Tetrachlorodibenzodioxin co-treated with 2,4,5,2',4',5'-hexachlorobiphenyl co-treated with the compound co-treated with bisphenol A] results in decreased expression of IRS2 mRNA (PMID 28433925)
- [diethyl phthalate co-treated with the compound co-treated with diisononyl phthalate co-treated with Dibutyl Phthalate co-treated with diisobutyl phthalate co-treated with butylbenzyl phthalate] affects the expression of ISG15 mRNA (PMID 39150890)
- the compound inhibits the reaction [[Streptozocin co-treated with Dietary Fats] results in increased expression of ISYNA1 mRNA] (PMID 33484791)
- PPARA protein promotes the reaction [the compound results in increased expression of ISYNA1 mRNA] (PMID 19850644)
- [diethyl phthalate co-treated with the compound co-treated with diisononyl phthalate co-treated with Dibutyl Phthalate co-treated with diisobutyl phthalate co-treated with butylbenzyl phthalate] affects the expression of ITGA11 mRNA (PMID 39150890)
- [diethyl phthalate co-treated with the compound co-treated with diisononyl phthalate co-treated with Dibutyl Phthalate co-treated with diisobutyl phthalate co-treated with butylbenzyl phthalate] affects the expression of ITGA2 mRNA (PMID 39150890)
- [diethyl phthalate co-treated with the compound co-treated with diisononyl phthalate co-treated with Dibutyl Phthalate co-treated with diisobutyl phthalate co-treated with butylbenzyl phthalate] affects the expression of ITGA7 mRNA (PMID 39150890)
- [the compound co-treated with Dietary Fats] results in increased expression of ITGAM mRNA (PMID 34303773)
- [diethyl phthalate co-treated with the compound co-treated with diisononyl phthalate co-treated with Dibutyl Phthalate co-treated with diisobutyl phthalate co-treated with butylbenzyl phthalate] affects the expression of ITGB3 mRNA (PMID 39150890)
- [Streptozocin co-treated with the compound] results in decreased expression of ITGB6 mRNA (PMID 31606821)
- [diethyl phthalate co-treated with the compound co-treated with diisononyl phthalate co-treated with Dibutyl Phthalate co-treated with diisobutyl phthalate co-treated with butylbenzyl phthalate] affects the expression of ITIH5 mRNA (PMID 39150890)
- [diethyl phthalate co-treated with the compound co-treated with diisononyl phthalate co-treated with Dibutyl Phthalate co-treated with diisobutyl phthalate co-treated with butylbenzyl phthalate] affects the expression of ITPRIP mRNA (PMID 39150890)
- [the compound co-treated with Dibutyl Phthalate co-treated with butylbenzyl phthalate co-treated with 4-nonylphenol co-treated with 4-tert-octylphenol] results in increased expression of IVD mRNA (PMID 30698749)
- [diethyl phthalate co-treated with the compound co-treated with diisononyl phthalate co-treated with Dibutyl Phthalate co-treated with diisobutyl phthalate co-treated with butylbenzyl phthalate] affects the expression of JAG1 mRNA (PMID 39150890)
- PPARA protein inhibits the reaction [the compound results in decreased expression of JAGN1 mRNA] (PMID 19850644)
- [diethyl phthalate co-treated with the compound co-treated with diisononyl phthalate co-treated with Dibutyl Phthalate co-treated with diisobutyl phthalate co-treated with butylbenzyl phthalate] affects the expression of JUNB mRNA (PMID 39150890)
- Lycopene inhibits the reaction [the compound results in decreased expression of JUP protein] (PMID 36087924)
- [diethyl phthalate co-treated with the compound co-treated with diisononyl phthalate co-treated with Dibutyl Phthalate co-treated with diisobutyl phthalate co-treated with butylbenzyl phthalate] affects the expression of KANK4 mRNA (PMID 39150890)
- [diethyl phthalate co-treated with the compound co-treated with diisononyl phthalate co-treated with Dibutyl Phthalate co-treated with diisobutyl phthalate co-treated with butylbenzyl phthalate] affects the expression of KBTBD11 mRNA (PMID 39150890)
- [Streptozocin co-treated with the compound] results in decreased expression of KCNK1 mRNA (PMID 31606821)
- [Streptozocin co-treated with Dietary Fats co-treated with the compound] results in increased expression of KCNT1 mRNA (PMID 33484791)
- [diethyl phthalate co-treated with the compound co-treated with diisononyl phthalate co-treated with Dibutyl Phthalate co-treated with diisobutyl phthalate co-treated with butylbenzyl phthalate] affects the expression of KCTD10 mRNA (PMID 39150890)
- [diethyl phthalate co-treated with the compound co-treated with diisononyl phthalate co-treated with Dibutyl Phthalate co-treated with diisobutyl phthalate co-treated with butylbenzyl phthalate] affects the expression of KCTD11 mRNA (PMID 39150890)
- [diethyl phthalate co-treated with the compound co-treated with diisononyl phthalate co-treated with Dibutyl Phthalate co-treated with diisobutyl phthalate co-treated with butylbenzyl phthalate] affects the expression of KDELR3 mRNA (PMID 39150890)
- PPARA protein promotes the reaction [the compound results in increased expression of KDSR mRNA] (PMID 19850644)
- Lycopene inhibits the reaction [the compound results in decreased expression of KEAP1 mRNA] (PMID 35917956)
- Lycopene inhibits the reaction [the compound results in decreased expression of KEAP1 protein] (PMID 35917956)
- Lycopene inhibits the reaction [the compound results in increased expression of KEAP1 protein] (PMID 36610486)
- PPARA protein promotes the reaction [the compound results in increased expression of KEG1 mRNA] (PMID 19850644)

Compound: Diethylhexyl Phthalate (MeSH D004051)
